Organism: Homo sapiens
Source: UniProt family, subfamily

Members (3):
- CSNK2A1, CSNK2A2, CSNK2A3

Category: CK2